Pathway figure: Proposed role of macrophage LRP1 depicted in diet-induced inflammatory conditions
Paper: Macrophage LRP1 Promotes Diet-Induced Hepatic Inflammation and Metabolic Dysfunction by Modulating Wnt Signaling. Dianaly T. Au, et al. Mediators Inflamm. 2018;2018:7902841. PMC6247401, Figure 6
Possible Homo sapiens genes, matched automatically to the figure's text: LRP6, LRP5, LRP1, CTNNB1, APC, SFRP5, TH

Caption: Proposed role of macrophage LRP1 depicted in diet-induced inflammatory conditions. Under proinflammatory conditions, macrophage LRP1 sequesters sFRP-5 to modulate the Wnt signaling pathway and its downstream effectors. LRP1 mediates activation of p38 MAPK which in turn inactivates GSK3. This causes impaired glucose tolerance, dysregulation of glycogen metabolism, and insulin resistance. Altogether, body weight gain with impaired metabolic function is observed in mice. APC: adenomatous polyposis coli; Dvl: dishevelled; Fz: frizzled; sFRP-5: secreted frizzled-related protein 5; GSK3: glycogen synthase kinase 3; LRP1: lipoprotein receptor-related protein 1; LRP5/6: lipoprotein receptor-related protein 5/6; p38 MAPK: p38 mitogen-activated protein kinase; TCF/LEF: T cell factor/lymphoid enhancing factor; Wnt: wingless-related integration site.
